gar1 (ZFIN:ZDB-GENE-040426-893)
GO-CAM causal activity model. Organism: Danio rerio.

Annotated activities:
- gar1 acts causally upstream of or within rRNA processing [mutant phenotype: PMID 22299032]
- gar1 acts causally upstream of or within definitive hemopoiesis [genetic interaction: PMID 22299032]